Reaction: H+ + NADPH + 2,3-Diketo-D-glucose <-> Unknown + NADP+ (SABIO-RK)

Cryptococcus flavus: aldehyde reductase (EC 1.1.1.21).
  H+ + NADPH + 2,3-Diketo-D-glucose => NADP+ + Unknown; rate law Michaelis-Menten; recombinant; pH 7, 25 °C; kcat 23.9 s^-1, Km(2,3-Diketo-D-glucose) 0.0057 M, concentration(NADPH) 0.00022 M, kcat/Km(2,3-Diketo-D-glucose) 4200 M^-1 s^-1